lipoteichoic acid
Bos taurus, Comparative Toxicogenomics Database, MeSH C009900

Lipoteichoic acid results in increased expression of mRNA:
- CCL5, CXCL8, IL1B, TNF (PMID 22032363)

Lipoteichoic acid results in increased expression of protein:
- CXCL8, IL6 (PMID 21990308)

Lipoteichoic acid results in decreased expression of mRNA:
- LTF (PMID 22032363)
